(5S)-hydroperoxy-(6E,8Z,11Z,14Z)-eicosatetraenoate = 5-oxo-(6E,8Z,11Z,14Z)-eicosatetraenoate + H2O
Rhea reaction RHEA:48632

Participants:
- (5S)-hydroperoxy-(6E,8Z,11Z,14Z)-eicosatetraenoate [5(S)-HPETE(1−)]: CHEBI:57450; formula C20H31O4, charge -1; SMILES CCCCC/C=C\C/C=C\C/C=C\C=C\[C@H](CCCC(=O)[O-])OO
- 5-oxo-(6E,8Z,11Z,14Z)-eicosatetraenoate [5-oxo-ETE(1−)]: CHEBI:65342; formula C20H29O3, charge -1; SMILES CCCCC/C=C\C/C=C\C/C=C\C=C\C(=O)CCCC(=O)[O-]
- H2O [water]: CHEBI:15377; formula H2O, charge 0; SMILES O
Reaction SMILES (left to right): CCCCC/C=C\C/C=C\C/C=C\C=C\[C@H](CCCC(=O)[O-])OO>>CCCCC/C=C\C/C=C\C/C=C\C=C\C(=O)CCCC(=O)[O-].[H]O[H]
Status: approved, chemically balanced.
Gene Ontology function: GO:0106256 hydroperoxy icosatetraenoate dehydratase activity
Specific form of: a hydroperoxyeicosatetraenoate = an oxoeicosatetraenoate + H2O (RHEA:55556)

Enzymes curated in Swiss-Prot (30 proteins, 15 organisms):
- Homo sapiens (Human): CYP1A1, Cytochrome P450 1A1 (P04798; physiological direction left-to-right; experimental; PMID:21068195); CYP1A2, Cytochrome P450 1A2 (P05177; physiological direction left-to-right; experimental; PMID:21068195); CYP1B1, Cytochrome P450 1B1 (Q16678; physiological direction left-to-right; experimental; PMID:21068195); CYP2S1, Cytochrome P450 2S1 (Q96SQ9; physiological direction left-to-right; experimental; PMID:21068195)
- Balaenoptera acutorostrata (Common minke whale) (Balaena rostrata): CYP1A2, Cytochrome P450 1A2 (Q3LFT9; physiological direction left-to-right; by similarity); CYP1A1, Cytochrome P450 1A1 (Q3LFU0; physiological direction left-to-right; by similarity)
- Callithrix jacchus (White-tufted-ear marmoset) (Simia Jacchus): CYP1A2, Cytochrome P450 1A2 (O77810; physiological direction left-to-right; by similarity)
- Canis lupus familiaris (Dog) (Canis familiaris): CYP1A1, Cytochrome P450 1A1 (P56590; physiological direction left-to-right; by similarity); CYP1A2, Cytochrome P450 1A2 (P56592; physiological direction left-to-right; by similarity)
- Cavia porcellus (Guinea pig): CYP1A1, Cytochrome P450 1A1 (Q06367; physiological direction left-to-right; by similarity); CYP1A2, Cytochrome P450 1A2 (Q64391; physiological direction left-to-right; by similarity)
- Felis catus (Cat) (Felis silvestris catus): CYP1A2, Cytochrome P450 1A2 (Q5KQT6; physiological direction left-to-right; by similarity); CYP1A1, Cytochrome P450 1A1 (Q5KQT7; physiological direction left-to-right; by similarity)
- Macaca fascicularis (Crab-eating macaque) (Cynomolgus monkey): CYP1A2, Cytochrome P450 1A2 (O77809; physiological direction left-to-right; by similarity); CYP1A1, Cytochrome P450 1A1 (P33616; physiological direction left-to-right; by similarity)
- Macaca fuscata fuscata (Japanese macaque): CYP1A2, Cytochrome P450 1A2 (Q4H4C3; physiological direction left-to-right; by similarity)
- Macaca mulatta (Rhesus macaque): CYP1A1, Cytochrome P450 1A1 (Q6GUR1; physiological direction left-to-right; by similarity)
- Mesocricetus auratus (Golden hamster): CYP1A2, Cytochrome P450 1A2 (P24453; physiological direction left-to-right; by similarity); CYP1A1, Cytochrome P450 1A1 (Q00557; physiological direction left-to-right; by similarity)
- Mus musculus (Mouse): Cyp1a1, Cytochrome P450 1A1 (P00184; physiological direction left-to-right; by similarity); Cyp1a2, Cytochrome P450 1A2 (P00186; physiological direction left-to-right; by similarity); Cyp1b1, Cytochrome P450 1B1 (Q64429; physiological direction left-to-right; by similarity); Cyp2s1, Cytochrome P450 2S1 (Q9DBX6; physiological direction left-to-right; by similarity)
- Oryctolagus cuniculus (Rabbit): CYP1A2, Cytochrome P450 1A2 (P00187; physiological direction left-to-right; by similarity); CYP1A1, Cytochrome P450 1A1 (P05176; physiological direction left-to-right; by similarity)
- Ovis aries (Sheep): CYP1A1, Cytochrome P450 1A1 (P56591; physiological direction left-to-right; by similarity)
- Pongo abelii (Sumatran orangutan) (Pongo pygmaeus abelii): CYP1A2, Cytochrome P450 1A2 (Q5RBQ1; physiological direction left-to-right; by similarity)
- Rattus norvegicus (Rat): Cyp1a1, Cytochrome P450 1A1 (P00185; physiological direction left-to-right; by similarity); Cyp1a2, Cytochrome P450 1A2 (P04799; physiological direction left-to-right; by similarity); Cyp1b1, Cytochrome P450 1B1 (Q64678; physiological direction left-to-right; by similarity)

Literature: PMID:21068195
